Relations of Homo sapiens MBD3L1 in Comparative Toxicogenomics Database, through Pathway Commons

MBD3L1 is affected by Arsenic [PMID 25304211]; atrazine [PMID 22378314]; benzo[a]pyrene [PMID 27901495].